EC 2.1.1.250: trimethylamine-corrinoid protein Co-methyltransferase (BRENDA)
Reaction: trimethylamine + a [Co(I) trimethylamine-specific corrinoid protein] = a [methyl-Co(III) trimethylamine-specific corrinoid protein] + Dimethylamine
Class: Transferases > Transferring one-carbon groups > Methyltransferases
Synonyms: DSY3156 protein, glycine betaine:cob(I)alamin methyltransferase, MMA methyltransferase 1, MMA methyltransferase 2, MtgB, MttB, mttB1C1, mttB2C2, nonpyrrolysine MttB homolog, TMA methyltransferase, TMA:CoM methyltransferase, trimethylamine methyltransferase
MetaCyc pathways: methanogenesis from trimethylamine
KEGG pathways: Methane metabolism; Microbial metabolism in diverse environments

Krzycki, J. Function of genetically encoded pyrrolysine in corrinoid-dependent methylamine methyltransferases (2004), Curr. Opin. Chem. Biol., 8, 484-491.
Organisms: Methanosarcina barkeri
Protein: mttB (O93658) (gene mttB)
Natural substrates and products: trimethylamine + a [Co(I) methylamine-specific corrinoid protein] -> a [methyl-Co(III) methylamine-specific corrinoid protein] + dimethylamine
Function: metabolism (biochemistry of methane formation by Methanosarcina species from monomethylamine, dimethylamine, and trimethylamine: methanogenesis from these substrates is initiated by three methyltransferases that specifically methylate their cognate corrinoid proteins with one of these methylamines, cf. EC 2.1.1.248 and EC 2.1.1.249, overview); physiological function (the enzyme is involved in the corrinoid-dependent demethylation of methylamines, which are used for coenzyme M methylation)
Subunits: monomer (1 * 50000)
Molecular weight: 50000 Da (1 * 50000)
Names used: MttB; TMA methyltransferase

Paul, L.; Ferguson Jr., D.; Krzycki, J. The trimethylamine methyltransferase gene and multiple dimethylamine methyltransferase genes of Methanosarcina barkeri contain in-frame and read-through amber codons (2000), J. Bacteriol., 182, 2520-2529.
Organisms: Methanosarcina barkeri, Methanosarcina thermophila
Protein: mttB (O93658) (MttB; single copy gene mttB) [Methanosarcina barkeri]; mttB (Q9P995) (MttB; gene mttB) [Methanosarcina thermophila]
Natural substrates and products: trimethylamine + a [Co(I) trimethylamine-specific corrinoid protein] -> a [methyl-Co(III) trimethylamine-specific corrinoid protein] + dimethylamine [Methanosarcina barkeri, Methanosarcina thermophila]
Substrates and products: trimethylamine + a [Co(I) trimethylamine-specific corrinoid protein] -> a [methyl-Co(III) trimethylamine-specific corrinoid protein] + dimethylamine (the TMA methyltransferase cognate corrinoid protein MttC) [Methanosarcina barkeri, Methanosarcina thermophila]
Function: metabolism (three different methyltransferases initiate methanogenesis from trimethylamine, dimethylamine, or monomethylamine by methylating different cognate corrinoid proteins that are subsequently used to methylate coenzyme M) [Methanosarcina barkeri, Methanosarcina thermophila]
Variants: the determined N-terminus of MttB, encoded by mttB, shows a UAG codon, which is represented in both strands of the DNA, follows at codon position 334. Cessation of translation at the UAG codon results in a 34-kDa product rather than the abundant 53-kDa polypeptide purified from TMA-grown cells [Methanosarcina barkeri, Methanosarcina thermophila]
Cloning: gene mttB, co-transcription with gene mtbB1 encoding the DMA methyltransferase. The genes, organized on the chromosome in the order mtbC, mttB, mttC, mttP, and mtbB1, form a single transcriptional unit. The genes of all methyltransferases each contain a single in-frame amber codon [Methanosarcina barkeri, Methanosarcina thermophila]
Names used: MttB [Methanosarcina barkeri, Methanosarcina thermophila]; TMA methyltransferase [Methanosarcina barkeri, Methanosarcina thermophila]; trimethylamine methyltransferase [Methanosarcina barkeri, Methanosarcina thermophila]

Veit, K.; Ehlers, C.; Schmitz, R. Effects of nitrogen and carbon sources on transcription of soluble methyltransferases in Methanosarcina mazei strain Gö1 (2005), J. Bacteriol., 187, 6147-6154.
Organisms: Methanosarcina mazei, Methanosarcina mazei Goe1
Protein: mttB1 (P58973), mttB2 (P58974) (mttB1 (P58973): DSM 3647, gene mttB1C1; mttB2 (P58974): DSM 3647, gene mttB2C2) [Methanosarcina mazei, Methanosarcina mazei Goe1]
Natural substrates and products: trimethylamine + a [Co(I) trimethylamine-specific corrinoid protein] -> a [methyl-Co(III) trimethylamine-specific corrinoid protein] + dimethylamine [Methanosarcina mazei, Methanosarcina mazei Goe1]
Function: metabolism (when growing on trimethylamine, nitrogen fixation does not occur in the cells, indicating that ammonium released during trimethylamine degradation is sufficient to serve as a nitrogen source and represses nif gene induction, transcriptional regulation of soluble methyltransferases, which catalyze the initial step of methylamine consumption by methanogenesis, in response to different carbon and nitrogen sources, overview. Transcription of the operon encoding TMA methyltransferase is not regulated in response to the nitrogen source. Regulation of soluble methyltransferases in response to different nitrogen and carbon sources, overview) [Methanosarcina mazei]
Expression: up-regulated (transcription of the mtmB1C1 operon is not affected by the nitrogen source but appears to be increased when trimethylamine is the sole carbon and energy source. Transcription of the homologous mtmB1C1 operon occurs at a constant level independently of the nitrogen source) [Methanosarcina mazei]; up-regulated (under nitrogen limitation, a 543fold up-regulation of the mtmB2C2 operon, encoding MMA methyltransferase 2, is obtained when methanol is used as carbon source) [Methanosarcina mazei]
Cloning: gene mttB1C1, operon encoding TMA methylamine methyltransferase, quantitative RT-PCR expression analysis, comparison with other methylamine methyltransferases, overview. Transcriptional regulation of genes encoding methylamine methyltransferases (MT) in cells growing on TMA or methanol in the presence of ammonium, overview [Methanosarcina mazei]; gene mttB2C2, operon encoding TMA methylamine methyltransferase, quantitative RT-PCR expression analysis, comparison with other methylamine methyltransferases, overview. Transcriptional regulation of genes encoding methylamine methyltransferases (MT) in cells growing on TMA or methanol in the presence of ammonium, overview [Methanosarcina mazei]
Names used: MMA methyltransferase 1 [Methanosarcina mazei]; MMA methyltransferase 2 [Methanosarcina mazei]; mttB1C1 [Methanosarcina mazei]; mttB2C2 [Methanosarcina mazei]

Soares, J.; Zhang, L.; Pitsch, R.; Kleinholz, N.; Jones, R.; Wolff, J.; Amster, J.; Green-Church, K.; Krzyck, J. The residue mass of L-pyrrolysine in three distinct methylamine methyltransferases (2005), J. Biol. Chem., 280, 36962-36969.
Organisms: Methanosarcina barkeri, Methanosarcina barkeri MS / DSM 800
Protein: mttB (O93658) (gene mttB) [Methanosarcina barkeri, Methanosarcina barkeri MS / DSM 800]
Natural substrates and products: trimethylamine + a [Co(I) trimethylamine-specific corrinoid protein] -> a [methyl-Co(III) methylamine-specific corrinoid protein] + dimethylamine [Methanosarcina barkeri, Methanosarcina barkeri MS / DSM 800]
Function: single in-frame amber UAG codons are found in the genes encoding MtmB, MtbB, or MttB, the methyltransferases initiating methane formation from monomethylamine, dimethylamine, or trimethylamine, respectively, in certain Archaea. The amber codon codes for pyrrolysine, the 22nd genetically encoded amino acid found in nature [Methanosarcina barkeri]
Subunits: mass spectrometric structure analysis, overview, primary structure of MttB [Methanosarcina barkeri]
Cloning: gene mttB, single gene [Methanosarcina barkeri]
Purification: native enzyme as the MttB-MttC complex by repeated gel filtration [Methanosarcina barkeri]
Names used: MttB [Methanosarcina barkeri]; TMA methyltransferase [Methanosarcina barkeri]

Ferguson, T.; Soares, J.; Lienard, T.; Gottschalk, G.; Krzycki, J. RamA, a protein required for reductive activation of corrinoid-dependent methylamine methyltransferase reactions in methanogenic archaea (2009), J. Biol. Chem., 284, 2285-2295.
Organisms: Methanosarcina barkeri
Protein: mttB (O93658) (gene mttB)
Natural substrates and products: trimethylamine + a [Co(I) methylamine-specific corrinoid protein] -> a [methyl-Co(III) methylamine-specific corrinoid protein] + dimethylamine
Activators (+): RamA (a 60-kDa monomeric iron sulfur protein, is a protein required for reductive activation of corrinoid-dependent methylamine methyltransferase reactions in methanogenic archaea, it is required for in vitro ATP-dependent reductive activation of trimethylamine:CoM methyl transfer mediating the ATP-dependent reductive activation of Co(II) corrinoid to the Co(I) state for the trimethylamine corrinoid protein, MttC, overview)
Function: metabolism (archaeal methane formation from methylamines is initiated by distinct methyltransferases with specificity for monomethylamine, dimethylamine, or trimethylamine. Each methylamine methyltransferase methylates a cognate corrinoid protein, which is subsequently demethylated by a second methyltransferase to form methyl-coenzyme M, the direct methane precursor)
Names used: MttB; TMA:CoM methyltransferase

Ticak, T.; Kountz, D.J.; Girosky, K.E.; Krzycki, J.A.; Ferguson, D.J. A nonpyrrolysine member of the widely distributed trimethylamine methyltransferase family is a glycine betaine methyltransferase (2014), Proc. Natl. Acad. Sci. USA, 111, E4668-E4676.
Organisms: Desulfitobacterium hafniense, Desulfitobacterium hafniense Y51
Protein: DSY4971 (Q24MI2) (gene DSY3156 or mtgB) [Desulfitobacterium hafniense, Desulfitobacterium hafniense Y51]
Natural substrates and products: ability of the recombinant DSY3156 protein to methylate cob(I)alamin with various substrates. Quaternary amines such as carnitine and choline do not serve as substrates, nor do tertiary amines such as dimethylglycine or trimethylamine. Instead, DSY3156 protein carries out a robust methylation of cob(I)alamin in the presence of glycine betaine [Desulfitobacterium hafniense, Desulfitobacterium hafniense Y51]
Substrates and products: glycine betaine + cob(I)alamin -> dimethylglycine + methylcob(III)alamin [Desulfitobacterium hafniense, Desulfitobacterium hafniense Y51]
Function: physiological function (one of three non-Pyl MttBs in the organism is indeed a corrinoid-dependent methyltransferase, but with specificity for glycine betaine) [Desulfitobacterium hafniense]
Expression: up-regulated (the enzyme is upregulated during growth on glycine betaine) [Desulfitobacterium hafniense]
Localisation: membrane (transmembrane enzyme) [Desulfitobacterium hafniense]
Cloning: gene DSY3156 or mtgB [Desulfitobacterium hafniense]
Names used: DSY3156 protein [Desulfitobacterium hafniense]; glycine betaine:cob(I)alamin methyltransferase [Desulfitobacterium hafniense]; MtgB [Desulfitobacterium hafniense]; MttB [Desulfitobacterium hafniense]; nonpyrrolysine MttB homolog [Desulfitobacterium hafniense]